MNXR143668: EGF-domain serine glucosyltransferase

Reaction: UDP (MNXM1102130) + G13051 (MNXM9307) = [Protein]-L-serine (MNXM728740) + UDP-D-glucose (MNXM739642)
Not balanced or not checked.
EC numbers: 2.4.1.376 (EGF-domain serine glucosyltransferase)

The same reaction in each source database:
- KEGG R09315: UDP-D-glucose + [Protein]-L-serine <=> UDP + G13051
